Reaction: Dolichyl beta-D-glucosyl phosphate + PP-Dol(-a1)GlcNAc(4-b1)GlcNAc(4-b1)Man[(6-a1)Man[(6-a1)Man(2-a1)Man](3-a1)Man(2-a1)Man](3-a1)Man(2-a1)Man(2-a1)Man(3-a1)Glc(3-a1)Glc = PP-Dol(-a1)GlcNAc(4-b1)GlcNAc(4-b1)Man[(6-a1)Man[(6-a1)Man(2-a1)Man](3-a1)Man(2-a1)Man](3-a1)Man(2-a1)Man(2-a1)Man(3-a1)Glc(3-a1)Glc(2-a1)Glc + Dolichol phosphate
Not balanced or not checked.
Compounds:
- Dolichyl beta-D-glucosyl phosphate (MNXM1375; biggM:dolglcp)
- PP-Dol(-a1)GlcNAc(4-b1)GlcNAc(4-b1)Man[(6-a1)Man[(6-a1)Man(2-a1)Man](3-a1)Man(2-a1)Man](3-a1)Man(2-a1)Man(2-a1)Man(3-a1)Glc(3-a1)Glc (MNXM148451; biggM:doldpglcnacglcnacman_man_manman_manman_manmanmanglcglc)
- PP-Dol(-a1)GlcNAc(4-b1)GlcNAc(4-b1)Man[(6-a1)Man[(6-a1)Man(2-a1)Man](3-a1)Man(2-a1)Man](3-a1)Man(2-a1)Man(2-a1)Man(3-a1)Glc(3-a1)Glc(2-a1)Glc (MNXM148452; biggM:doldpglcnacglcnacman_man_manman_manman_manmanmanglcglcglc)
- Dolichol phosphate (MNXM51499; hmdb:HMDB0006353), C15H29O4P, charge 0, SMILES CC(C)=CCC/C(C)=C/CCC(C)CCOP(=O)(O)O

The same reaction in each source database:
- BiGG: H+ + Dolichol phosphate C15H27O4P + PP-Dol(-a1)GlcNAc(4-b1)GlcNAc(4-b1)Man[(6-a1)Man[(6-a1)Man(2-a1)Man](3-a1)Man(2-a1)Man](3-a1)Man(2-a1)Man(2-a1)Man(3-a1)Glc(3-a1)Glc(2-a1)Glc = PP-Dol(-a1)GlcNAc(4-b1)GlcNAc(4-b1)Man[(6-a1)Man[(6-a1)Man(2-a1)Man](3-a1)Man(2-a1)Man](3-a1)Man(2-a1)Man(2-a1)Man(3-a1)Glc(3-a1)Glc + Dolichyl beta-D-glucosyl phosphate

Names: Alpha-1,2-glucosyltransferase (doldpglcnacglcnacman(man(manman)manman)manmanmanglcglcglc)

Source identifiers: BiGG DOLPGT3
MetaNetX MNXR97720
